Pathway figure: Eukaryotic initiation factor 2 (EIF2) signaling pathway
Paper: Systems Biology Analysis of the Antagonizing Effects of HIV-1 Tat Expression in the Brain over Transcriptional Changes Caused by Methamphetamine Sensitization. Liana V. Basova, et al. Viruses. 2020 Apr;12(4):426. PMC7232389, Figure 6
Text mining of the figure suggests these Homo sapiens genes: EIF3D, EIF4A2, PTBP1, RASD2, RALA, EIF3C, RPL7A, RP1, MRAS, RPS5, RPS21, RPS12, RPS2, RPL12, RPS24, RPS3, RAP1A, RPS23, RALB, AKT3, RPL13, RPS13, RPS9, RPS7, EIF4A3, SPI1, RPL14, RPS6, RPL41, RPL39, RPS26, FAU, RPL38, PIK3C3, AGO2, RPS8, RPL9, RPL28, RPL8, RPL4, RPL6, GRB2, AKT1, ATM, EIF3K, RPL7, RPL27, EIF3H, AKT2, PIK3C2B, RPL21, EIF3M, AGO1, PIK3R2, RPL3, NOX4

Caption: Eukaryotic initiation factor 2 (EIF2) signaling pathway. Genes with overlapping actions observed in (A) Tat−/Meth vs. Tat−/Sal, and in (B) Tat+/Meth vs. Tat−/Meth and assigned to EIF2 signaling were loaded into Cytoscape via Genemania; significant changes associated to assigned comparisons (p < 0.01) were visualized by loading the node attributes table. Tat−/Meth vs. Tat−/Sal p = 7.37 × 10−12 and Tat+/Meth vs. Tat−/Meth p = 6.03 × 10−13, with 58% and 56.4% overlap, respectively.
